Anthocyanin biosynthesis in Verbena hybrida (Garden vervain) (Verbena hortensis)

Class: Pigment biosynthesis

Member: Anthocyanidin 3-O-glucoside 5-O-glucosyltransferase, gene HGT8, UniProt Q9ZR25, EC 2.4.1.298
  an anthocyanidin 3-O-beta-D-glucoside + UDP-alpha-D-glucose = an anthocyanidin 3,5-di-O-beta-D-glucoside + UDP + 2 H(+) [RHEA:35423]
